A KEGG ortholog group

Reactions catalysed:
- ATP + 6-(Hydroxymethyl)-7,8-dihydropterin <=> AMP + 6-Hydroxymethyl-7,8-dihydropterin diphosphate (R03503)

Pathways:
- Folate biosynthesis (map00790)
- Metabolic pathways (map01100)

Functional classification:
- Enzymes > 2. Transferases > 2.7  Transferring phosphorus-containing groups > 2.7.6  Diphosphotransferases > 2.7.6.3  this ortholog

The ortholog described above: 2-amino-4-hydroxy-6-hydroxymethyldihydropteridine diphosphokinase
KEGG ortholog K07142
Symbol: mptE
EC: 2.7.6.3

Cross-references:
- COG: COG1634
- GO: 0003848

References:
- de Crecy-Lagard V et al. Comparative genomics guided discovery of two missing archaeal enzyme families involved in the biosynthesis of the pterin moiety of tetrahydromethanopterin and tetrahydrofolate. ACS Chem Biol 7:1807-16 (2012) doi:10.1021/cb300342u
